# [125I]relaxin-3-B/INSL5 A chimera
Type: peptide

Targets:
RXFP3 [RXFP3] (agonist; pKd 9.3; human; PMID 15465925)
RXFP4 [RXFP4] (agonist; pKd 8.9; human; PMID 15465925)